Compound: Mycobactin S
KEGG compound C12216

[Properties]
* Formula: C44H69N5O10
* Exact mass: 827.5044
* Mol weight: 828.05

[Pathways]
* Biosynthesis of siderophore group nonribosomal peptides (map01053)
* Biosynthesis of secondary metabolites (map01110)

[Classification]
* Lipids > FA  Fatty acyls > FA00 Other Fatty Acyls

[Cross-references]
* CAS: 26769-11-9
* PubChem: 14361
* ChEBI: 31870
* J-GLOBAL: J846.465K
